A biochemical reaction

Equation
1-Methylxanthine + NADH + H+ + Oxygen <=> Xanthine + NAD+ + Formaldehyde + H2O

Compounds
H2O (C00001, H2O)
NAD+ (C00003, C21H28N7O14P2)
NADH (C00004, C21H29N7O14P2)
Oxygen (C00007, O2)
Formaldehyde (C00067, CH2O)
H+ (C00080, H)
Xanthine (C00385, C5H4N4O2)
1-Methylxanthine (C16358, C6H6N4O2)

Substrate-product pairs
NAD+ / NADH (RC00001)
Xanthine / 1-Methylxanthine (RC00334)
Formaldehyde / 1-Methylxanthine (RC01797)

Pathways
Caffeine metabolism (map00232)
Metabolic pathways (map01100)
Biosynthesis of secondary metabolites (map01110)
Microbial metabolism in diverse environments (map01120)

This reaction is 1-methylxanthine:oxygen oxidoreductase (N1-demethylating).
KEGG reaction R07969

Enzymes
methylxanthine N1-demethylase (EC 1.14.13.178)

Orthologs
methylxanthine N1-demethylase (ndmA, K21722)
